# uncharacterized protein
KEGG ortholog K07136

[Functional classification]
  KEGG Orthology (KO) > Not Included in Pathway or Brite > Poorly characterized > Function unknown

[Genes in model organisms]
  Escherichia coli K-12 MG1655: yecN

[Cross-references]
  COG: COG3788
